Transferred to 1.14.14.37
EC 1.14.13.68
Class: Oxidoreductases > Acting on paired donors, with incorporation or reduction of molecular oxygen > With NADH or NADPH as one donor, and incorporation of one atom of oxygen into the other donor

[Comment]
* Transferred entry: 4-hydroxyphenylacetaldehyde oxime monooxygenase. Now EC 1.14.14.37, 4-hydroxyphenylacetaldehyde oxime monooxygenase

[History]
* EC 1.14.13.68 created 2000, modified 2005, deleted 2016
